Automatic matches of the figure's words to Homo sapiens gene names (unchecked): IL10, NFKB1, MAPK1, MAPK3, MAPK11, MAPK12, MAPK13, MAPK14, MAPK8, MAPK9, MAPK10, CRK, AIMP2, GRAP2, AHSA1, POLDIP2, ANGPT2, VPS51, IKBKB, CHUK, IKBKG, IKBKE, TBK1

Caption: Schematic illustration of IL-10 attenuating Ang II-induced aortic remodelling by inhibiting oxidative stress-induced activation of the vascular p38 and NF-κB pathways. IκB binds to NF-κB to inhibit activation of NF-κB signalling. Ang II increases ROS production and phosphorylation of IKK, leading to further phosphorylation and degradation of IκB, thereby activating the NF-κB pathway and resulting in the release of inflammatory factors and vascular remodelling. IL-10 inhibits the activation of NF-κB signalling by inhibiting ROS and the phosphorylation of p38 and IKK, thus inhibiting the excessive secretion of inflammatory factors and attenuating vascular remodelling. ROS: reactive oxygen species: IKK: IκB kinase.
Paper: Interleukin 10 Attenuates Angiotensin II-Induced Aortic Remodelling by Inhibiting Oxidative Stress-Induced Activation of the Vascular p38 and NF-κB Pathways. Ming Qiu, et al. Oxid Med Cell Longev. 2022;2022:8244497. PMC9072025, F8
Pathway figure: Interleukin 10 Attenuates Angiotensin II-Induced Aortic Remodelling by Inhibiting Oxidative Stress-Induced Activation of the Vascular p38 and NFKB Pathways
